3alpha-Hydroxy-5beta-pregnane-20-one (cpd03261) in ModelSEED biochemistry

formula C21H34O2, charge 0, mass 318.0; SMILES CC(=O)[C@H]1CC[C@H]2[C@@H]3CC[C@@H]4C[C@H](O)CC[C@]4(C)[C@H]3CC[C@]12C; InChIKey AURFZBICLPNKBZ-YZRLXODZSA-N

Synonyms: (3alpha,5beta)-3-hydroxypregnan-20-one; 1-[(1S,3aS,3bR,5aR,7R,9aS,9bS,11aS)-7-hydroxy-9a,11a-dimethylhexadecahydro-1H-cyclopenta[a]phenanthren-1-yl]ethanone; 3alpha-hydroxy-5beta-pregnan-20-one; eltanolona; eltanolone; eltanolonum; pregnan-3alpha-ol-20-one; pregnanolone

KEGG C05480; MetaCyc CPD-23967; ChEBI 1712

Formed in:
- NAD + Diol <=> NADH + H+ + 3alpha-Hydroxy-5beta-pregnane-20-one (rxn03316, EC 1.1.1.53)
- Diol + NAD-P-OR-NOP <=> H+ + 3alpha-Hydroxy-5beta-pregnane-20-one + NADH-P-OR-NOP (rxn60677)
Consumed in:
- NAD + 3alpha-Hydroxy-5beta-pregnane-20-one <=> NADH + H+ + 5beta-Pregnane-3,20-dione (rxn03314, EC 1.1.1.50)
- NADP + 3alpha-Hydroxy-5beta-pregnane-20-one <=> NADPH + H+ + 5beta-Pregnane-3,20-dione (rxn03315, EC 1.1.1.50)